RREB1-involved in MAPK signaling pathway
Transcription Factor RREB1: from Target Genes towards Biological Functions. Ya-Nan Deng, et al. Int J Biol Sci. 2020;16(8):1463-1473. PMC7085234, Figure 1

RREB1-involved in MAPK signaling pathway. MAPK signaling pathway includes several core members Ras, Raf, MEK1/2 and Erk1/2. Extracellular stimuli activate the MAPK cascade and subsequently the activated Erk1/2 phosphorylates RREB1 to mediate its transcriptional activity. This process will be blocked by MEK1/2 inhibitor U0126. MiR-143 and miR-145 act as tumor suppressor in the pancreatic cancer and colorectal cancer by targeting MAPK signaling pathway. The activated RREB1 binds to RRE in the promoter of miR-143 and miR-145 and inhibits the transcription of miR-143 and miR-145 to remove the inhibition.

Text mining of the figure suggests these Homo sapiens genes: EGFR, GRB2, RREB1
